Type: protein
Organism: Homo sapiens

Curated causal relations that act on it:
- PTPN6 (Tyrosine-protein phosphatase non-receptor type 6) down-regulates [this protein] by dephosphorylation at Tyr218 (DIKEKLCyVALDFEQ).
  Evidence (PMID 12646642; Homo sapiens, B-lymphocyte): Our data suggest that shp-1 plays a pivotal role in reorganization of cytoskeletal architecture inducing actin dephosphorylation. These results clearly demonstrate the direct interaction of shp-1 with actin

Regulated entity: ACTG1
Identifier: P63261
Protein name: Actin, cytoplasmic 2